Listeria autolysins

Functional roles, each with the reactions it catalyses.

UDP-N-acetylglucosamine 1-carboxyvinyltransferase (EC 2.5.1.7)
  rxn00461: UDP-N-acetylglucosamine + Phosphoenolpyruvate <=> Phosphate + UDP-N-acetylglucosamine enolpyruvate

Class: Experimental Subsystems